HEx-tc1 terpene biosynthetic gene cluster from Trichoderma virens Gv29-8 (MIBiG BGC0002216)

Organism: Trichoderma virens Gv29-8 (NCBI taxon 413071)
Biosynthetic class: terpene
Locus: ABDF02000086.1, positions 367078-385473. Evidence linking the locus to the compound: Heterologous expression
Annotation: completeness unknown, quality questionable.

Compounds
- HEx-tc1 terpene

Genes, in cluster order
- TRIVIDRAFT_216692 (EHK18381.1): hypothetical protein
- TRIVIDRAFT_58448 (EHK18382.1): hypothetical protein. predicted role: biosynthetic, additional
- TRIVIDRAFT_47624 (EHK18383.1): hypothetical protein. predicted role: biosynthetic, additional; domains ubiA
- TRIVIDRAFT_58449 (EHK18384.1): hypothetical protein
- TRIVIDRAFT_47618 (EHK18385.1): hypothetical protein. predicted role: biosynthetic, additional; domains p450
- TRIVIDRAFT_77150 (EHK18386.1): hypothetical protein. predicted role: biosynthetic, additional; domain order PKS_KR
- TRIVIDRAFT_204543 (EHK18387.1): hypothetical protein

References: PMID 29651464